Curated chemical-gene interactions, Comparative Toxicogenomics Database
Organism: Gallus gallus

Interactions in context:
- the compound inhibits the reaction [oxophenylarsine results in increased expression of HMOX1 mRNA] (PMID 11768235)

Compound: Mercaptoethanol (MeSH D008623)
